AVPI1: innate immunity interactions
Curated in InnateDB. Organism: Homo sapiens.

- APP physically associates with AVPI1 (physical association). protein array, PMID 21832049